EC 4.6.1.18: pancreatic ribonuclease (BRENDA) (part 6 of 9)
Cloning in Bos taurus: angiogenin/RNase A hybrid protein, overexpression in Escherichia coli [Bond 1990]; expression of mutant protein in Escherichia coli [Iwaoka 1998]; expression of the fusion protein with the minor coat protein of phage M13 in M13 [Korn 2000]; expression of mutants in Escherichia coli [Fujii 2000]; expression in Escherichia coli [Kadonosono 2003, Chatani 2001a, Fujii 2002, Klink 2000, Tanimizu 2002, Johnson 2006, Ercole 2009, Lee 2009, Sakaue 2017]; expression in Pichia pastoris [Chatani 2000]; expression in Neurospora crassa, seven different vectors are constructed that vary in the use of promoters, open reading frames, and terminators, ccg1 and cfp promoters provide superior efficiency for recombinant gene expression [Allgaier 2010]; expression in Escherichia coli strain BL21 [Vila 2009, Kurpiewska 2009]; expression of wild-type and mutant enzymes in Escherichia coli [Doucet 2011]; RNase expression in CHO cells [Geiger 2011]
Purification in Bos taurus: of the mutant recombinant proteins [Iwaoka 1998]; of M13 phage displaying RNase A [Korn 2000]; of the mutant proteins [Fujii 2000]; cation exchange chromatography [Chatani 2000, Fujii 2002]; gel filtration and cation exchange chromatography [Sorrentino 2000]; gel filtration [Chatani 2001a]; chromatography on Mono S column [Tanimizu 2002]; purification of RNase A oligomers by cation exchange chromatography [Pearce 2009]; recombinant wild-type and mutant enzymes from Escherichia coli [Doucet 2011]; purification of the covalent RNase A oligomers by two-step cation exchange chromatography and two gel filtration steps [Vottariello 2010]
Renaturation in Bos taurus: protein disulfide isomerase acts both as chaperone and an oxidase during the folding of enzyme. Protein disulfide isomerase catalyzes the conversion of the kinetically trapped enzyme intermediates, des-[26-84] and des-[58-110], by re-shuffling them into the on-pathway intermediate, des-[40-95], and the formation of the native protein [Shin 2002]; 4-chlorobutan-1-ol induces reversible thermal transition in ribonuclease A at low concentrations, irreversible at intermediate concentrations (50-250 mM) and again reversible transitions at further higher concentrations of the alcohol (250-400 mM) [Mehta 2004]; study on folding/unfolding by pressure-jump-induced relaxation kinetics. Downward pressure jumps result always in single exponential kinetics, while upward jumps are biphasic in the low pressure range and monophasic at higher pressures. Analysis of the activation volume shows a temperature-dependent shift of the unfolding transition state to a larger volume [Font 2006b]; analysis of conformational changes by picosecond time-resolved fluorescence of the six tyrosine residues. Upon thermal or chemical unfolding only Y25, Y92, and Y76 undergo significant displacement from their nearest -SS- bridge. A single unfolding event around 59°C affects all these residues similarly [Noronha 2007]; unfolding molecular dynamics simulations of glycosylated and unglycosylated enzyme. Attachment of monomeric N-acetylglucosyamine to residue N34 results in a change of denaturing process. The glycosylated enzyme remains more stable due to preserved non-local interactions [Choi 2008]; comparison of folding kinetics with Rana pipiens' onconase and bovine angiogenin at pH 8.0 and 15°C. Direct correlation between the number of cis-prolyl bonds in a native protein and the complexity with which it folds via slower phases [Pradeep 2006]; the ribonuclease A equilibrium unfolding in urea and guanidinium chloride solutions proceeds through a formation of intermediates whose compactness, retention of the larger part hydrophobic core, secondary structure, and native-like folding pattern correspond to the wet molten globule state. The urea intermediate is less compact than that in GuCl. The refolding of the protein denatured by GuCl results in the formation of the intermediate which enzyme activity is virtually the same as the activity of the native protein [Volynskaya 2006]; study on enzyme folding and refolding kinetics using pressure-jump techniques. The structure of the transition state is a relatively uniformly expanded form half-way between the folded and unfoded states. The pressure-folding transition state looks like a collapsed globule with some secondary structure and a weakenend hydrophobic core [Font 2006c]
Renaturation in Bos taurus: folding/unfolding kinetics of enzyme with and without a covalent crosslink in the form of a fifth disulfide bond. Residues V43 and R85 are not involved in the folding/unfolding transition states ensemble, and residues A4 and V118 may form non-native contacts [Pradeep 2007]; refolding of denatured and reduced RNase A with refolding-facilitating media immobilized with three folding machineries, mini-chaperone (a monomeric apical domain consisting of residues 191-345 of GroEL) and two foldases (DsbA and human peptidyl-prolyl cis-trans isomerase) by mimicking oxidative refolding chromatography. For efficient and simple purification and immobilization simultaneously, folding machineries are fused with the positively-charged consecutive 10-arginine tag at their C-terminal. The immobilized folding machineries are fully functional when assayed in a batch mode [Lee 2009]; photo-CIDNP NMR spectroscopy study for monitoring of the real-time refolding of ribonuclease A following dilution from a high concentration of urea or guanidine-HCl denaturant, two distinct kinetic processes are apparent, a faster step with time constant of 4-8 s (4.2 s in urea and 7.3/7.6 s in guanidine-HCl) and a slower one with time constant 16-24 s (16.6 s in urea and 24.0 s in guanidine-HCl). The latter is attributed to the cis-trans isomerization of Pro 93 and is responsible for the slow disappearance of the signal from Tyr 92 in the folding intermediate observed in the guanidine-HCl experiment [Day 2009]
Application in Bos taurus: analysis (synthesis of monodispersed RNase A surface-imprinted particles with good magnetic property for practical bioseparation. Use of methyl methacrylate and ethylene glycol dimethacrylate as the functional and cross-linker monomers to produce particles of 700-800 nm diameter imprinted with ribonuclease A and encapsulated with nanosized Fe3O4 particles. Surface-imprinted particles show good selectivity toward the RNase template over control protein) [Tan 2007a]; pharmacology (radical-scavenging effects of the ribonuclease inhibitor CPRI may contribute to its function in the cell protection from peroxidative injuries unrelated to inhibition of RNases) [Wang 2006a]; medicine (cross-linking of enzyme or its covalently linked dimer to polyspermine using dimethyl suberimidate. The in vitro and in vivo cytotoxic activity of treated monomeric enzyme is not higher than that of free polyspermine, but dimeric suberimidate-treated enzyme proves to be a more efficinet antitumor agent both in vitro and in vivo) [Pouckova 2007]; analysis (synthesis of molecularly imprinted polymers from the monomers styren and polyethyleneglycol 400 dimethacylate with high rebinding efficiency of RNase A to polymer. Polymers show high selectivity for RNase A and high stability) [Hsu 2006]; biotechnology (synthesis of molecularly imprinted polymers from the monomers styren and polyethyleneglycol 400 dimethacylate with high rebinding efficiency of RNase A to polymer. Polymers show high selectivity for RNase A and high stability) [Hsu 2006]; medicine (use of gene duplication to generate tandem enzymes covalently bound by peptide linker. Tandemization has minor effects on the activity and stability in comparison to monomeric RNase A. Relative activity decreases by 10-50%, and melting temperature decreases by less than 2.5 K. Tandemization results in remarkable cytotoxicity, decreasing the IC50 values with K-562 cells to 0.070-0.013 mM) [Leich 2006]; analysis (preparation of polymeric nanoparticles imprinted with RNase A via miniemulsion polymerization using methyl methacrylate and ethylene glycol dimethacrylate. The addition of poly(vinyl alcohol) as a co-surfactant is effective in preserving the protein structural integrity. Imprinted nanoparticles produces by the optimized method show increased target specificity) [Tan 2007b]; analysis (study on spermidine modulation of enzyme activity via individual RNA plasmon rulers which combine high throughput with high temporal resolution at the single molecule level and are able to retrieve otherwise obscured information about weak structural stabilizations) [Skewis 2008]
Application in Bos taurus: medicine the chemical conjugation of polyethylene glycol to the RNase A C-dimer, and to two trimers, decreases the aspermatogenic activity of the oligomers while increasing their inhibitory activity on the growth of human UB900518 amelanotic melanoma transplanted in athymic nude mice. The conjugated RNase A oligomers are devoid of any embryotoxic activity [Pouckova 2006]; analysis (pressure tuning hole burning experiments using the UV-absorbing tyrosine residues. Ribonuclease A protein stays intact upon cooling to 2 K. Its various tyrosine sites show characteristic features which can be resolved in pressure tuning hole burning spectra. Reducing the sulfur bridges leads to a loss of the individual features, and the sites become alike. The respective compressibility is reduced by more than a factor of 2 and comes close to the value of free tyrosine in solution. Compared to the reduction of the sulfur bridges, the influence of guanidinium hydrochloride on the pressure tuning behavior is less pronounced) [Schnell 2006]; pharmacology (inhibitors can be the starting point for the development of compounds that can be used as pharmaceuticals against pathologies associated with ribonuclease A homologues such as human angiogenin, which is implicated in tumor induced neovascularization) [Samanta 2009]
Names used in Bos taurus: type I RNase A (isoform with the same molecular mass as that of a commercial RNase A) [Chatani 2000]; type II RNase A (isoform with higher molecular mass than commercial and type I RNase A) [Chatani 2000]; ribonuclease A [Ghosh 2004, Schultz 2005, Wang 2006a, Pearce 2009, Almarza 2009, Debnath 2009a, Debnath 2009b, Pecher 2009, Vila 2009, Holloway 2009, Lee 2009, Lopez-Alonso 2010, Samanta 2009, Goldschmidt 2010, Vottariello 2010, Debnath 2010, Samanta 2011, Miller 2010, Graham 2011, Tomita 2012, Sakaue 2017]; BS-RNase [Sica 2004, Ercole 2009, Fiorini 2014, Gagne 2013]; seminal ribonuclease [Sica 2004, Ercole 2009]; pancreatic ribonuclease [Wang 2006a, Gautschi 2008, Merlino 2009a, Dickson 2009]; RNase1 [Gautschi 2008]; pancreatic ribonuclease A [Yagi 2009, Tsirkone 2009, Holloway 2009, Day 2009, Kurpiewska 2009, Arai 2010, Miller 2011, Doucet 2010, Amiri 2012]; RNase A [Yagi 2009, Tsirkone 2009, Larson 2010, Allgaier 2010, Pearce 2009, Dickson 2009, Debnath 2009a, Debnath 2009b, Pecher 2009, Vila 2009, Holloway 2009, Lee 2009, Lopez-Alonso 2010, Day 2009, Goldschmidt 2010, Dechene 2009, Ghosh 2009, Arai 2010, Doucet 2011, Vottariello 2010, Debnath 2010, Samanta 2011, Miller 2010, Graham 2011, Miller 2011]; RNase A [Doucet 2010, Fiorini 2014, Merlino 2012, Gagne 2013, Amiri 2012, Sakaue 2017, Kurpiewska 2016, Picone 2015]; bovine pancreatic ribonuclease A [Larson 2010, Dechene 2009]; RnaseA [Almarza 2009]; RNase-A [Shahhoseini 2009]; pancreatic RNase [Geiger 2011]; bovine seminal RNase [Fiorini 2014]; Seminal RNase [Fiorini 2014]; pancreas ribonuclease A [Tomita 2012]
Organism in Bos taurus: commercial preparation [Pouckova 2006]
Temperature Stability [°C] in Bos taurus: 65 T1/2 of platinated trimer [Picone 2015]; 66 T1/2 of native enzyme, platinated monomer and platinated dimer [Picone 2015]

References:
[Bond 1990] Bond, M.D.; Vallee, B.L.; Biochemistry 29, 3341-3349 (1990) Replacement of residues 8-22 of angiogenin with 7-21 of RNase A selectively affects protein synthesis inhibition and angiogenesis
[Iwaoka 1998] Iwaoka, M.; Juminaga, D.; Scheraga, H.A. Regeneration of three-disulfide mutants of bovine pancreatic ribonuclease A missing the 65-72 disulfide bond: characterization of a minor folding pathway of ribonuclease A and kinetic roles of Cys65 and Cys72 (1998), Biochemistry, 37, 4490-4501.
[Korn 2000] Korn, K.; Foerster, H.H.; Hahn, U. Phage display of RNase A and an improved method for purification of phages displaying RNases (2000), Biol. Chem., 381, 179-181.
[Fujii 2000] Fujii, T.; Doi, Y.; Ueno, H.; Hayashi, R. Effect of mutagenic replacement of the carboxyl terminal amino acid, val124, on the properties and regeneration of bovine pancreatic ribonuclease A (2000), J. Biochem., 127, 877-881.
[Kadonosono 2003] Kadonosono, T.; Chatani, E.; Hayashi, R.; Moriyama, H.; Ueki, T. Minimization of cavity size ensures protein stability and folding: structures of Phe46-replaced bovine pancreatic RNase A (2003), Biochemistry, 42, 10651-10658.
[Chatani 2000] Chatani, E.; Tanimizu, N.; Ueno, H.; Hayashi, R. Expression of soluble bovine pancreatic ribonuclease A in Pichia pastoris and its purification and characterization (2000), Biosci. Biotechnol. Biochem., 64, 2437-2444.
[Sorrentino 2000] Sorrentino, S.; Barone, R.; Bucci, E.; Gotte, G.; Russo, N.; Libonati, M.; D'Alessio, G.; FEBS Lett. 466, 35-39 (2000) The two dimeric forms of RNase A
[Shin 2002] Shin, H.C.; Song, M.C.; Scheraga, H.A. Effect of protein disulfide isomerase on the rate-determining steps of the folding of bovine pancreatic ribonuclease A (2002), FEBS Lett., 521, 77-80.
[Chatani 2001a] Chatani, E.; Tanimizu, N.; Ueno, H.; Hayashi, R. Structural and functional changes in bovine pancreatic ribonuclease A by the replacement of Phe120 with other hydrophobic residues (2001), J. Biochem., 129, 917-922.
[Fujii 2002] Fujii, T.; Ueno, H.; Hayashi, R. Significance of the four carboxyl terminal amino acid residues of bovine pancreatic ribonuclease A for structural folding (2002), J. Biochem., 131, 193-200.
[Klink 2000] Klink, T.A.; Raines, R.T. Conformational stability is a determinant of ribonuclease A cytotoxicity (2000), J. Biol. Chem., 275, 17463-17467.
[Tanimizu 2002] Tanimizu, N.; Ueno, H.; Hayashi, R. Replacement of His12 or His119 of bovine pancreatic ribonuclease A with acidic amino acid residues for the modification of activity and stability (2002), J. Biosci. Bioeng., 94, 39-44.
[Ghosh 2004] Ghosh, K.S.; Maiti, T.K.; Dasgupta, S. Green tea polyphenols as inhibitors of ribonuclease A (2004), Biochem. Biophys. Res. Commun., 325, 807-811.
[Mehta 2004] Mehta, R.; Kundu, A.; Kishore, N. 4-Chlorobutanol induces unusual reversible and irreversible thermal unfolding of ribonuclease A: thermodynamic, kinetic, and conformational characterization (2004), Int. J. Biol. Macromol., 34, 13-20.
[Sica 2004] Sica, F.; Di Fiore, A.; Merlino, A.; Mazzarella, L. Structure and stability of the non-covalent swapped dimer of bovine seminal ribonuclease: an enzyme tailored to evade ribonuclease protein inhibitor (2004), J. Biol. Chem., 279, 36753-36760.
[Schultz 2005] Schultz, D.A.; Friedman, A.M.; White, M.A.; Fox, R.O. The crystal structure of the cis-proline to glycine variant (P114G) of ribonuclease A (2005), Protein Sci., 14, 2862-2870.
[Tan 2007a] Tan, C.J.; Tong, Y.W. Preparation of superparamagnetic ribonuclease A surface-imprinted submicrometer particles for protein recognition in aqueous media (2007), Anal. Chem., 79, 299-306.
[Wang 2006a] Wang, S.; Li, H. Radical scavenging activity of ribonuclease inhibitor from cow placenta (2006), Biochemistry (Moscow), 71, 520-524.
[Pouckova 2007] Pouckova, P.; Morbio, M.; Vottariello, F.; Laurents, D.V.; Matousek, J.; Soucek, J.; Gotte, G.; Donadelli, M.; Costanzo, C.; Libonati, M. Cytotoxicity of polyspermine-ribonuclease A and polyspermine-dimeric ribonuclease A (2007), Bioconjug. Chem., 18, 1946-1955.
[Font 2006b] Font, J.; Torrent, J.; Ribo, M.; Laurents, D.V.; Balny, C.; Vilanova, M.; Lange, R. Pressure-jump-induced kinetics reveals a hydration dependent folding/unfolding mechanism of ribonuclease A (2006), Biophys. J., 91, 2264-2274.
[Noronha 2007] Noronha, M.; Lima, J.C.; Paci, E.; Santos, H.; Macanita, A.L. Tracking local conformational changes of ribonuclease A using picosecond time-resolved fluorescence of the six tyrosine residues (2007), Biophys. J., 92, 4401-4414.
[Choi 2008] Choi, Y.; Lee, J.H.; Hwang, S.; Kim, J.K.; Jeong, K.; Jung, S. Retardation of the unfolding process by single N-glycosylation of ribonuclease A based on molecular dynamics simulations (2008), Biopolymers, 89, 114-123.
[Hsu 2006] Hsu, C.Y.; Lin, H.Y.; Thomas, J.L.; Wu, B.T.; Chou, T.C. Incorporation of styrene enhances recognition of ribonuclease A by molecularly imprinted polymers (2006), Biosens. Bioelectron., 22, 355-363.
[Johnson 2006] Johnson, R.J.; Lin, S.R.; Raines, R.T. A ribonuclease zymogen activated by the NS3 protease of the hepatitis C virus (2006), FEBS J., 273, 5457-5465.
[Pradeep 2006] Pradeep, L.; Shin, H.C.; Scheraga, H.A. Correlation of folding kinetics with the number and isomerization states of prolines in three homologous proteins of the RNase family (2006), FEBS Lett., 580, 5029-5032.
[Volynskaya 2006] Volynskaya, A.V.; Kasumov, E.A.; Goldanskii, V.I. An evidence for the equilibrium unfolding intermediates of ribonuclease A by tritium labeling method (2006), Int. J. Biol. Macromol., 39, 256-264.
[Leich 2006] Leich, F.; Koeditz, J.; Ulbrich-Hofman, R.; Arnold, U. Tandemization endows bovine pancreatic ribonuclease with cytotoxic activity (2006), J. Mol. Biol., 358, 1305-1313.
[Tan 2007b] Tan, C.J.; Tong, Y.W. The effect of protein structural conformation on nanoparticle molecular imprinting of ribonuclease A using miniemulsion polymerization (2007), Langmuir, 23, 2722-2730.
[Skewis 2008] Skewis, L.R.; Reinhard, B.M. Spermidine modulated ribonuclease activity probed by RNA plasmon rulers (2008), Nano Lett., 8, 214-220.
[Pouckova 2006] Pouckova, P.; Skvor, J.; Gotte, G.; Vottariello, F.; Slavik, J.T.; Matousek, J.; Laurents, D.V.; Libonati, M.; Soucek, J. Some biological actions of PEG-conjugated RNase A oligomers (2006), Neoplasma, 53, 79-85.
[Schnell 2006] Schnell, C.; Scharnagl, C.; Friedrich, J. Hole burning spectroscopy of ribonuclease A (2006), Phys. Chem. Chem. Phys., 8, 1315-1320.
[Font 2006c] Font, J.; Benito, A.; Lange, R.; Ribo, M.; Vilanova, M. The contribution of the residues from the main hydrophobic core of ribonuclease A to its pressure-folding transition state (2006), Protein Sci., 15, 1000-1009.
[Pradeep 2007] Pradeep, L.; Kurinov, I.; Ealick, S.E.; Scheraga, H.A. Implementation of a k/k(0) method to identify long-range structure in transition states during conformational folding/unfolding of proteins (2007), Structure, 15, 1178-1189.
[Gautschi 2008] Gautschi, M.; Beintema, J.J. Selection against glycosylation in ruminant pancreatic ribonucleases by replacements in the ancestral carbohydrate attachment site (2008), Biochem. Genet., 46, 446-450.
[Merlino 2009a] Merlino, A.; Krauss, I.R.; Perillo, M.; Mattia, C.A.; Ercole, C.; Picone, D.; Vergara, A.; Sica, F. Towards an antitumor form of bovine pancreatic ribonuclease: The crystal structure of three non-covalent dimeric mutants (2009), Biopolymers, 91, 1029-1037.
[Yagi 2009] Yagi, D.; Yamada, T.; Kurihara, K.; Ohnishi, Y.; Yamashita, M.; Tamada, T.; Tanaka, I.; Kuroki, R.; Niimura, N. A neutron crystallographic analysis of phosphate-free ribonuclease A at 1.7 A resolution (2009), Acta Crystallogr. Sect. D, 65, 892-899.
[Tsirkone 2009] Tsirkone, V.G.; Dossi, K.; Drakou, C.; Zographos, S.E.; Kontou, M.; Leonidas, D.D. Inhibitor design for ribonuclease A: the binding of two 5-phosphate uridine analogues (2009), Acta Crystallogr. Sect. F, 65, 671-677.
[Larson 2010] Larson, S.B.; Day, J.S.; Nguyen, C.; Cudney, R.; McPherson, A. Structure of bovine pancreatic ribonuclease complexed with uridine 5-monophosphate at 1.60 A resolution (2010), Acta Crystallogr. Sect. F, 66, 113-120.
[Allgaier 2010] Allgaier, S.; Weiland, N.; Hamad, I.; Kempken, F. Expression of ribonuclease A and ribonuclease N1 in the filamentous fungus Neurospora crassa (2010), Appl. Microbiol. Biotechnol., 85, 1041-1049.
[Pearce 2009] Pearce, F.G.; Griffin, M.D.; Gerrard, J.A. Does domain swapping improve the stability of RNase A? (2009), Biochem. Biophys. Res. Commun., 382, 114-118.
[Dickson 2009] Dickson, K.A.; Raines, R.T. Silencing an inhibitor unleashes a cytotoxic enzyme (2009), Biochemistry, 48, 5051-5053.
[Almarza 2009] Almarza, J.; Rincon, L.; Bahsas, A.; Brito, F. Molecular mechanism for the denaturation of proteins by urea (2009), Biochemistry, 48, 7608-7613.
[Debnath 2009a] Debnath, J.; Dasgupta, S.; Pathak, T. Nucleoside-amino acid conjugates: An alternative route to the design of ribonuclease A inhibitors (2009), Bioorg. Med. Chem., 17, 4921-4927.
[Debnath 2009b] Debnath, J.; Dasgupta, S.; Pathak, T. Inhibition of ribonuclease A by nucleoside-dibasic acid conjugates (2009), Bioorg. Med. Chem., 17, 6491-6495.
[Pecher 2009] Pecher, P.; Arnold, U. The effect of additional disulfide bonds on the stability and folding of ribonuclease A (2009), Biophys. Chem., 141, 21-28.
[Ercole 2009] Ercole, C.; Colamarino, R.A.; Pizzo, E.; Fogolari, F.; Spadaccini, R.; Picone, D. Comparison of the structural and functional properties of RNase A and BS-RNase: a stepwise mutagenesis approach (2009), Biopolymers, 91, 1009-1017.
[Vila 2009] Vila, R.; Benito, A.; Ribo, M.; Vilanova, M. Mapping the stability clusters in bovine pancreatic ribonuclease A (2009), Biopolymers, 91, 1038-1047.
[Holloway 2009] Holloway, D.E.; Chavali, G.B.; Leonidas, D.D.; Baker, M.D.; Acharya, K.R. Influence of naturally-occurring 5’-pyrophosphate-linked substituents on the binding of adenylic inhibitors to ribonuclease a: an X-ray crystallographic study (2009), Biopolymers, 91, 995-1008.
[Lee 2009] Lee, D.H.; Kim, S.G.; Kweon, D.H.; Seo, J.H. Folding machineries displayed on a cation-exchanger for the concerted refolding of cysteine- or proline-rich proteins (2009), BMC Biotechnol., 9, 27.
[Lopez-Alonso 2010] Lopez-Alonso, J.P.; Bruix, M.; Font, J.; Ribo, M.; Vilanova, M.; Jimenez, M.A.; Santoro, J.; Gonzalez, C.; Laurents, D.V. NMR spectroscopy reveals that RNase A is chiefly denatured in 40% acetic acid: implications for oligomer formation by 3D domain swapping (2010), J. Am. Chem. Soc., 132, 1621-1630.
[Day 2009] Day, I.J.; Maeda, K.; Paisley, H.J.; Mok, K.H.; Hore, P.J. Refolding of ribonuclease A monitored by real-time photo-CIDNP NMR spectroscopy (2009), J. Biomol. NMR, 44, 77-86.
[Samanta 2009] Samanta, A.; Leonidas, D.D.; Dasgupta, S.; Pathak, T.; Zographos, S.E.; Oikonomakos, N.G. Morpholino, piperidino, and pyrrolidino derivatives of pyrimidine nucleosides as inhibitors of ribonuclease A: synthesis, biochemical, and crystallographic evaluation (2009), J. Med. Chem., 52, 932-942.
[Shahhoseini 2009] Shahhoseini, M.; Rabbani Chadegani, A.; Abdosamadi, S. Evidence for the structural stability of ribonucleoprotein LMG(160) under ribonuclease-A treatment (2009), Mol. Cell. Biochem., 321, 65-72.
[Goldschmidt 2010] Goldschmidt, L.; Teng, P.K.; Riek, R.; Eisenberg, D. Identifying the amylome, proteins capable of forming amyloid-like fibrils (2010), Proc. Natl. Acad. Sci. USA, 107, 3487-3492.
[Dechene 2009] Dechene, M.; Wink, G.; Smith, M.; Swartz, P.; Mattos, C. Multiple solvent crystal structures of ribonuclease A: an assessment of the method (2009), Proteins, 76, 861-881.
[Kurpiewska 2009] Kurpiewska, K.; Font, J.; Ribo, M.; Vilanova, M.; Lewi?ski, K. X-ray crystallographic studies of RNase A variants engineered at the most destabilizing positions of the main hydrophobic core: further insight into protein stability (2009), Proteins, 77, 658-669.
[Ghosh 2009] Ghosh, U.; Giri, K.; Bhattacharyya, N.P. Interaction of aurintricarboxylic acid (ATA) with four nucleic acid binding proteins DNase I, RNase A, reverse transcriptase and Taq polymerase (2009), Spectrochim. Acta A. Mol. Biomol. Spectrosc., 74, 1145-1151.
[Arai 2010] Arai, K.; Kumakura, F.; Iwaoka, M. Characterization of kinetic and thermodynamic phases in the prefolding process of bovine pancreatic ribonuclease A coupled with fast SS formation and SS reshuffling (2010), Biochemistry, 49, 10535-10542.
[Doucet 2011] Doucet, N.; Khirich, G.; Kovrigin, E.L.; Loria, J.P. Alteration of hydrogen bonding in the vicinity of histidine 48 disrupts millisecond motions in RNase A (2011), Biochemistry, 50, 1723-1730.
[Vottariello 2010] Vottariello, F.; Costanzo, C.; Gotte, G.; Libonati, M. Zero-length dimers of ribonuclease A: further characterization and no evidence of cytotoxicity (2010), Bioconjug. Chem., 21, 635-645.
[Debnath 2010] Debnath, J.; Dasgupta, S.; Pathak, T. Comparative inhibitory activity of 3- and 5-functionalized nucleosides on ribonuclease A (2010), Bioorg. Med. Chem., 18, 8257-8263.
[Samanta 2011] Samanta, A.; Dasgupta, S.; Pathak, T. 5'-modified pyrimidine nucleosides as inhibitors of ribonuclease A (2011), Bioorg. Med. Chem., 19, 2478-2484.
[Geiger 2011] Geiger, R.; Gautschi, M.; Thor, F.; Hayer, A.; Helenius, A. Folding, quality control, and secretion of pancreatic ribonuclease in live cells (2011), J. Biol. Chem., 286, 5813-5822.
[Miller 2010] Miller, K.H.; Karr, J.R.; Marqusee, S. A hinge region cis-proline in ribonuclease A acts as a conformational gatekeeper for C-terminal domain swapping (2010), J. Mol. Biol., 400, 567-578.
[Graham 2011] Graham, D.; Greminger, J. On the information expressed in enzyme structure: more lessons from ribonuclease A (2011), Mol. Divers., 15, 769-779.
[Miller 2011] Miller, K.H.; Marqusee, S. Propensity for C-terminal domain swapping correlates with increased regional flexibility in the C-terminus of RNase A (2011), Protein Sci., 20, 1735-1744.
[Doucet 2010] Doucet, N.; Jayasundera, T.; Simonovic, M.; Loria, J. The crystal structure of ribonuclease a in complex with thymidine-3'-monophosphate provides further insight into ligand binding (2010), Proteins, 78, 2459-2468.
[Fiorini 2014] Fiorini, C.; Gotte, G.; Donnarumma, F.; Picone, D.; Donadelli, M. Bovine seminal ribonuclease triggers Beclin1-mediated autophagic cell death in pancreatic cancer cells (2014), Biochim. Biophys. Acta, 1843, 976-984.
[Merlino 2012] Merlino, A.; Picone, D.; Ercole, C.; Balsamo, A.; Sica, F. Chain termini cross-talk in the swapping process of bovine pancreatic ribonuclease (2012), Biochimie, 94, 1108-1118.
[Tomita 2012] Tomita, S.; Nagasaki, Y.; Shiraki, K. Different mechanisms of action of poly(ethylene glycol) and arginine on thermal inactivation of lysozyme and ribonuclease A (2012), Biotechnol. Bioeng., 109, 2543-2552.
[Gagne 2013] Gagne, D.; Doucet, N. Structural and functional importance of local and global conformational fluctuations in the RNase A superfamily (2013), FEBS J., 280, 5596-5607.
[Amiri 2012] Amiri, R.; Bordbar, A.K.; Laurents, D.V.; Khosropour, A.R.; Mohammadpoor-Baltork, I. Thermal stability and enzymatic activity of RNase A in the presence of cationic gemini surfactants (2012), Int. J. Biol. Macromol., 50, 1151-1157.
[Sakaue 2017] Sakaue, H.; Kinouchi, T.; Fujii, N.; Fujii, N.; Takata, T. Isomeric replacement of a single aspartic acid induces a marked change in protein function the example of ribonuclease A (2017), ACS Omega, 2, 260-267 .
[Kurpiewska 2016] Kurpiewska, K.; Dziubek, K.; Katrusiak, A.; Font, J.; Ribo, M.; Vilanova, M.; Lewinski, K. Structural investigation of ribonuclease A conformational preferences using high pressure protein crystallography (2016), Chem. Phys., 468, 53-62 .
[Picone 2015] Picone, D.; Donnarumma, F.; Ferraro, G.; Russo Krauss, I.; Fagagnini, A.; Gotte, G.; Merlino, A. Platinated oligomers of bovine pancreatic ribonuclease Structure and stability (2015), J. Inorg. Biochem., 146, 37-43 .